EC 2.4.1.41: polypeptide N-acetylgalactosaminyltransferase (BRENDA) (part 5 of 8)
Reaction: UDP-N-acetyl-alpha-D-galactosamine + polypeptide = UDP + N-acetyl-alpha-D-galactosaminyl-polypeptide

Wandall, H.H.; Irazoqui, F.; Tarp, M.A.; Bennett, E.P.; Mandel, U.; Takeuchi, H.; Kato, K.; Irimura, T.; Suryanarayanan, G.; Hollingsworth, M.A.; Clausen, H. The lectin domains of polypeptide GalNAc-transferases exhibit carbohydrate-binding specificity for GalNAc: lectin binding to GalNAc-glycopeptide substrates is required for high density GalNAc-O-glycosylation (2007), Glycobiology, 17, 374-387.
Organisms: Homo sapiens
KM: 0.01 mM for Muc2 (+/-0.001 mM, pH7.4); 0.01 mM for IgA hinge (+/-0.01 mM, mutant GalNAc-T2-D541A, pH7.4); 0.011 mM for UDP-GalNAc (+/-0.002 mM, pH7.4); 0.013 mM for UDP-GalNAc (+/-0.001 mM, mutant GalNAc-T2-D541A, pH7.4); 0.015 mM for IgA hinge (+/-0.002 mM, pH7.4); 0.018 mM for Muc2 (+/-0.003 mM, mutant GalNAc-T2-D541A, pH7.4); 0.02 mM for IgA hinge (+/-0.005 mM, mutant GalNAc-T2-D458H, pH7.4); 0.03 mM for UDP-GalNAc (+/-0.001 mM, mutant GalNAc-T2-D458H, pH7.4); 0.03 mM for UDP-Gal (+/-0.002 mM, pH7.4); 0.036 mM for UDP-Gal (+/-0.001 mM, mutant GalNAc-T2-D458H, pH7.4); 0.041 mM for UDP-Gal (+/-0.005 mM, mutant GalNAc-T2-D541A, pH7.4); 0.062 mM for MUC2-6GalNAc (+/-0.007 mM, pH7.4); 0.066 mM for MUC2-6GalNAc (+/-0.010 mM, mutant GalNAc-T2-D541A, pH7.4); 0.12 mM for IgA hinge-4GalNAc (+/-0.01 mM, pH7.4); 0.15 mM for MUC1 (+/-0.03 mM, mutant GalNAc-T2-D541A, pH7.4); 0.25 mM for Muc2 (+/-0.006 mM, mutant GalNAc-T2-D458H, pH7.4); 0.26 mM for MUC1 (+/-0.16 mM, pH7.4); 0.32 mM for IgA hinge-4GalNAc (+/-0.09 mM, mutant GalNAc-T2-D541A, pH7.4); 0.36 mM for MUC1 (+/-0.19mM, mutant GalNAc-T2-D458H, pH7.4); 0.81 mM for IgA hinge-4GalNAc (+/-0.2 mM, mutant GalNAc-T2-D458H, pH7.4); 0.86 mM for MUC1-2GalNAc (+/-0.21 mM, mutant GalNAc-T2-D541A, pH7.4); 0.87 mM for MUC1-2GalNAc (+/-0.23 mM, pH7.4)
Specific activity: 0.005 +/-0.007 micromol/min/ml, MUC1-2GalNaC by mutant GalNAc-T2-D458H, pH7.4; 0.018 +/-0.003 micromol/min/ml, MUC7, pH7.4; 0.018 +/-0.004 micromol/min/ml, MUC1-b, pH7.4; 0.025 +/-0.008 micromol/min/ml, MUC1-2GalNAC, pH7.4; 0.028 +/-0.011 micromol/min/ml, MUC1-a' by mutant GalNAc-T2-D541A, pH7.4; 0.029 +/-0.007 micromol/min/ml, MUC1-a' by mutant GalNAc-T2-D458H, pH7.4; 0.029 +/-0.008 micromol/min/ml, MUC7, pH7.4; 0.031 +/-0.003 micromol/min/ml, MUC1-a', pH7.4; 0.036 +/-0.003 micromol/min/ml, MUC7, pH7.4; 0.039 +/-0.010 micromol/min/ml, erythropoitin T, pH7.4; 0.046 +/-0.005 micromol/min/ml, MUC7 by mutant GalNAc-T2-D541A, pH7.4; 0.046 +/-0.006 micromol/min/ml, MUC1-2GalNAC, pH7.4; 0.046 +/-0.009 micromol/min/ml, MUC2-6GalNAc by mutant GalNAc-T2-D541A, pH7.4; 0.047 +/-0.011 micromol/min/ml, erythropoitin T by mutant GalNAc-T2-D458H, pH7.4; 0.051 +/-0.006 micromol/min/ml, hCG-beta, pH7.4; 0.053 +/-0.010 micromol/min/ml, MUC7 by mutant GalNAc-T2-D458H, pH7.4; 0.054 +/-0.001 micromol/min/ml, hCG-beta by mutant GalNAc-T2-D458H, pH7.4; 0.055 +/-0.008 micromol/min/ml, MUC1-2GalNaC by mutant GalNAc-T2-D541A, pH7.4; 0.062 +/-0.010 micromol/min/ml, MUC2-6GalNAc, pH7.4; 0.065 +/-0.007 micromol/min/ml, hCG-beta by mutant GalNAc-T2-D541A, pH7.4; 0.066 +/-0.008 micromol/min/ml, erythropoitin T by mutant GalNAc-T2-D541A, pH7.4; 0.074 +/-0.005 micromol/min/ml, erythropoitin T, pH7.4; 0.076 +/-0.003 micromol/min/ml, erythropoitin T, pH7.4; 0.085 +/-0.003 micromol/min/ml, MUC1-a, pH7.4; 0.086 +/-0.007 micromol/min/ml, MUC1-a, pH7.4; 0.087 +/-0.006 micromol/min/ml, MUC1-b', pH7.4; 0.094 +/-0.008 micromol/min/ml, MUC1-b' by mutant GalNAc-T2-D458H, pH7.4; 0.097 +/-0.002 micromol/min/ml, MUC1, pH7.4; 0.108 +/-0.002 micromol/min/ml, OSM fragment, pH7.4; 0.121 +/-0.013 micromol/min/ml, MUC1 by mutant GalNAc-T2-D458H, pH7.4; 0.122 +/-0.007 micromol/min/ml, MUC1, pH7.4; 0.125 +/-0.003 micromol/min/ml, MUC2, pH7.4; 0.142 +/-0.005 micromol/min/ml, IgA hinge by mutant GalNAc-T2-D541A, pH7.4; 0.151 +/-0.012 micromol/min/ml, MUC1 by mutant GalNAc-T2-D541A, pH7.4; 0.158 +/-0.010 micromol/min/ml, MUC1, pH7.4; 0.161 +/-0.005 micromol/min/ml, IgA hinge, pH7.4; 0.164 +/-0.007 micromol/min/ml, MUC2 by mutant GalNAc-T2-D458H, pH7.4; 0.165 +/-0.013 micromol/min/ml, MUC2 by mutant GalNAc-T2-D541A, pH7.4; 0.185 +/-0.006 micromol/min/ml, IgA hinge by mutant GalNAc-T2-D458H, pH7.4; 0.224 +/-0.002 micromol/min/ml, IgA hinge, pH7.4; 0.281 +/-0.013 micromol/min/ml, IgA hinge, pH7.4; 0.283 +/-0.010 micromol/min/ml, MUC2, pH7.4; 128 +/-0.007 micromol/min/ml, MUC1-b' by mutant GalNAc-T2-D541A, pH7.4; 152 +/-0.018 micromol/min/ml, MUC2, pH7.4; 45 µmol/min/mg (+/-13, UDP-GalNAc by mutant GalNAc-T2-D458H, pH7.4); 46 µmol/min/mg (+/-12, UDP-GalNAc by mutant GalNAc-T2-D541A, pH7.4); 49 µmol/min/mg (+/-5, IgA hinge-4GalNAc by mutant GalNAc-T2-D541A, pH7.4); 56 µmol/min/mg (+/-6, UDP-Gal, pH7.4); 65 µmol/min/mg (+/-5, UDP-Gal by mutant GalNAc-T2-D458H, pH7.4); 69 µmol/min/mg (+/-12, UDP-GalNAc, pH7.4); 72 µmol/min/mg (+/-21, MUC1-2GalNAc, pH7.4); 81 µmol/min/mg (+/-1, MUC2, pH7.4); 83 µmol/min/mg (+/-13, IgA hinge-4GalNAc, pH7.4); 85 µmol/min/mg (+/-5, UDP-Gal by mutant GalNAc-T2-D541A, pH7.4); 94 µmol/min/mg (+/-5, MUC1 by mutant GalNAc-T2-D458H, pH7.4); 97 µmol/min/mg (+/-14, MUC1, pH7.4); 118 µmol/min/mg (+/-39, MUC1-2GalNAc by mutant GalNAc-T2-D541A, pH7.4); 119 µmol/min/mg (+/-24, IgA hinge-4GalNAc by mutant GalNAc-T2-D458H, pH7.4); 143 µmol/min/mg (+/-15, MUC1 by mutant GalNAc-T2-D541A, pH7.4); 145 µmol/min/mg (+/-21, IgA hinge by mutant GalNAc-T2-D541A, pH7.4); 150 µmol/min/mg (+/-6, MUC2 by mutant GalNAc-T2-D458H, pH7.4); 236 µmol/min/mg (+/-1, IgA hinge by mutant GalNAc-T2-D458H, pH7.4); 273 µmol/min/mg (+/-12, MUC2 by mutant GalNAc-T2-D541A, pH7.4); 292 µmol/min/mg (+/-18, MUC2-6GalNAc by mutant GalNAc-T2-D541A, pH7.4); 302 µmol/min/mg (+/-17, MUC2-6GalNAc, pH7.4); 321 µmol/min/mg (+/-18, IgA hinge, pH7.4)
Localisation: intracellular (CHO ldlD-MUC1 cells in presence of GalNAc); intracellular (CHO ldlD-MUC1 cells in presence of GalNAc: same pattern of biotinylated GalNAc-T2 like Tn (GalNAc-alpha-Ser/Thr)); intracellular (CHO ldlD-MUC1 cells in presence of GalNAc: same pattern of biotinylated GalNAc-T4 and -T4 lectin like Tn (GalNAc-alpha-Ser/Thr)); intracellular (human salivary glands); intracellular (human salivary glands: same pattern of biotinylated GalNAc-T2 at Golgi-like supranuclear locations like Tn (GalNAc-alpha-Ser/Thr)); intracellular (human salivary glands: same pattern of biotinylated GalNAc-T4 lectin at Golgi-like supranuclear locations like Tn (GalNAc-alpha-Ser/Thr))
Variants: GalNAc-T2 lectin domain (amino acids 405 to 578 of GalNAc-T2, lower expression level than full-length enzyme); GalNAc-T2-D224H (mutation in DXH nucleotide-binding motif, inactive mutant); GalNAc-T2-D458H (mutation in CLD motif of alpha repeat, impaired lectin-mediated MUC1 and GalNAc-MUC1 binding, no impaired specific activity, incorporates 1-2 fewer GalNAc residues per substrate molecule in endpoint reactions, no utilization of partially GalNAc-glycosylated peptides, higher KM for IgA hinge-4GalNAc); GalNAc-T2-D541A (mutation in CLD motif of gamma repeat); GalNAc-T4 lectin domain (amino acids 432 to 571 of GalNAc-T4, lower expression level than full-length enzyme); GalNAc-T4 lectin domain-D459H (mutation in CLD motif of alpha repeat); GalNAc-T4-D459H (mutation in CLD motif of alpha repeat, impaired lectin-mediated MUC1 and GalNAc-MUC1 binding)
Stability: 23% loss of specific activity after 12h shaking at 37°C; 25% loss of specific activity after 12 h shaking at 37°C; 31% loss of specific activity after 12h shaking at 37°C; mutant GalNAc-T2-D458H: 15% loss of specific activity after 12h shaking at 37°C; mutant GalNAc-T2-D541A: 19% loss of specific activity after 12h shaking at 37°C
Cloning: in pAcGP67-His vector for amplification as bacculovirus in Sf9 cells and subsequent infection of High Five cells
Purification: purification of His-tagged truncated lectin domain by IMAC, 250 mM imidazole; purification of secreted recombinant proteins from cell culture supernatant by Amberlite IRA-95 chromatography followed by SP Sepharose Fast Flow ion-exchange chromatography and concentrated by centrifugation through 10000 Da cut-off filter followed by elution from a PC3.2/3 column
Application: molecular biology (enzyme-linked lectin assay (ELLA) as carbohydrate-binding assay)
Names used: (UDP)-N-acetyl-alpha-D-galactosamine:polypeptide N-acetylgalactosaminyltransferase; GalNAc transferase; GalNAc-T; UDP GalNAc:polypeptide N-acetylgalactosaminyltransferase

Gerken, T.A.; Hagen, K.G.; Jamison, O. Conservation of peptide acceptor preferences between Drosophila and mammalian polypeptide-GalNAc transferase orthologue pairs (2008), Glycobiology, 18, 861-870.
Organisms: Bos taurus, Drosophila melanogaster, Homo sapiens
Protein: GALNT1 (Q07537) (ppGalNAc T1) [Bos taurus]; Pgant5 (Q6WV17), Pgant2 (Q6WV19) (Pgant5 (Q6WV17): PGANT5; PGANT5 is the orthologue of mammalian ppGalNAc T1; Pgant2 (Q6WV19): PGANT2; PGANT2 is the orthologue of mammalian ppGalNAc T2) [Drosophila melanogaster]; GALNT2 (Q10471) (ppGalNAc T2) [Homo sapiens]
Natural substrates and products: UDP-N-acetyl-D-galactosamine + polypeptide -> UDP + N-acetyl-D-galactosaminyl-polypeptide (mucin-type O-linked glycosylation of serine or threonine residues) [Bos taurus, Homo sapiens, Drosophila melanogaster]
Substrates and products: UDP-GalNAc + GAGA(X)3T(X)3AGAGK -> GAGA(X)3(GalNAc)T(X)3AGAGK + UDP [Drosophila melanogaster]; UDP-GalNAc + GAGA(X)3T(X)3AGAGK -> UDP + GAGA(X)3(GalNAc)T(X)3AGAGK [Bos taurus, Homo sapiens]; UDP-GalNAc + GAGA(X)5T(X)5AGAGK -> GAGA(X)5(GalNAc)T(X)5AGAGK + UDP (transferase activity relatively insensitive to the nature of amino acids 4 and 5 residues away from site of glycosylation, high correlation between peptide preferences of PGANT5 and mammalian orthologue ppGalNAc T1 with r(square) = 0.67, the hydrophobic residue proline is preferred at the -1, +1, and +3 positions, the hydrophobic residues valine and tyrosin are moderately preferred at the -1 and +3 positions, the hydrophobic residue methionine is disfavoured at the -1 position, low hydrophilic preference at the -1 position, strong glutamate/aspartate preference at the +1 position, higher preference of glutamate at +1 and +2 positions than mammalian orthologue ppGalNAc T1) [Drosophila melanogaster]; UDP-GalNAc + GAGA(X)5T(X)5AGAGK -> GAGA(X)5(GalNAc)T(X)5AGAGK + UDP (transferase activity relatively insensitive to the nature of amino acids 4 and 5 residues away from site of glycosylation, very high correlation between peptide preferences of PGANT2 and mammalian orthologue ppGalNAc T2 with r(square) = 0.92) [Drosophila melanogaster]; UDP-GalNAc + GAGA(X)5T(X)5AGAGK -> UDP + GAGA(X)5(GalNAc)T(X)5AGAGK (very high correlation between peptide preferences of ppGalNAc T2 and fly orthologue PGANT2 with r(square) = 0.92) [Homo sapiens]; UDP-GalNAc + GAGA(X)5T(X)5AGAGK -> UDP + GAGA(X)5(GalNAc)T(X)5AGAGK (very high correlation between peptide preferences of ppGalNAc T2 and fly orthologue PGANT2 with r(square) = 0.92, the hydrophobic residue proline is preferred at the -1, +1, and +3 positions, the hydrophobic residues valine and tyrosin are moderately preferred at the -1 and +3 positions, the hydrophobic residue methionine is disfavoured at the -1 position, low hydrophilic preference at the -1 position, strong glutamate/aspartate preference at the +1 position, lower preference of glutamate at +1 and +2 positions than fly orthologue PGANT5) [Bos taurus]; UDP-GalNAc + GAGA(X)nT(X)nAGAGK -> GAGA(X)n(GalNAc)T(X)nAGAGK + UDP (library of unmodified peptides, with randomized residue at position X and n=3 or n=5) [Drosophila melanogaster]; UDP-GalNAc + GAGA(X)nT(X)nAGAGK -> GAGA(X)n(GalNAc)T(X)nAGAGK + UDP (library of unmodified peptides, with randomized residue at position X and n=3 or n=5, random peptide preferences are not significantly altered by increased peptide substrate length n=5 compared to n=3 or the proximity of flanking Gly and Ala residues to the site of glycosylation, major peptide substrate preference determinants are the 2 to 3 residues flanking the site of glycosylation) [Bos taurus, Homo sapiens]
Metals and ions: Mn2+ (10 mM MnCl2) [Drosophila melanogaster]
Cloning: expression in COS7 cells as truncated version from pIMKF4 SV40 [Drosophila melanogaster]
Names used: PGANT [Drosophila melanogaster]; UDP-GalNAc:polypeptide alpha-N-acetylgalactosaminyltransferase [Drosophila melanogaster]; UDP-GalNAc:polypeptide alpha-N-acetylgalactosaminyltransferase (abbreviated as ppGalNAc T) [Bos taurus, Homo sapiens]

Tian, E.; ten Hagen, K.G. A UDP-GalNAc:polypeptide N-acetylgalactosaminyltransferase is required for epithelial tube formation (2007), J. Biol. Chem., 282, 606-614.
Organisms: Drosophila melanogaster
Protein: Pgant35A (Q8MVS5) (PGANT35A; PGANT35A is an orthologue of mammalian ppGalNTase -T11)
Natural substrates and products: UDP-N-acetyl-D-galactosamine + polypeptide -> UDP + N-acetyl-D-galactosaminyl-polypeptide (mucin-type O-linked glycosylation of serine or threonine residues)
Substrates and products: UDP-alpha-GalNAc + polypeptide -> GalNAc-alpha-polypeptide + UDP (product: major mucin-type O-glycan in embryonic tracheal system along the apical region and luman of the tracheal tubes O-glycan, detectable by lectins Jacalin, soybean agglutinin and Vicia villosa agglutinin)
Source tissue: embryonic tracheal system (dorsal longitudinal tracheal trunks and tracheal transverse connectives at embryonic stages 15-17, loss of PGANT35A activity leads to tracheal defects at embryonic stages 15-17, altered intracellular trafficking, reduction in apical and luminal epithelial marker components, alterations in cell shape, polarity and zona adherens formation, mislocation and disfunction of septate junctions, disruption of paracellular diffusion barrier formation); hindgut (loss of PGANT35A activity does not alter morphology or staining patterns of epithelial marker components); salivary gland (loss of PGANT35A activity does not alter morphology or staining patterns of epithelial marker components); trachea (loss of PGANT35A activity leads to diminished O-glycosylation in epithelial cells of tracheal tube as well as reduced amount of GalNAc alpha-S/T glycans at the apical cell surface)
Variants: development of pgant35A mutant germ line clones arrests to 88% during embryogenesis, does not reach pupation; pgant35A mutant phenotype less severe and 7% rescue of lethality upon trachea-specific expression of PGANT35A wild-type; severity of phenotypes of transgenic flies correlates with molecular and biochemical characterization of the severity of the mutant allele; pgant35A-3775 (transgenic fly: heterozygous with pgant35A-SF32 or pgant35A-HG8 allele, germ line clone: heterozygous with pgant35A-HG8 or pgant35A-SF32 allele, nonsense mutation results in translational stop and loss of enzymatic activity); pgant35A-HG8 (transgenic fly: heterozygous with pgant35A-SF32 or pgant35A-3775 phenotype, germ line clone: homozygous or with pgant35A-3775 allele , nonsense mutation results in translational stop and loss of enzymatic activity); pgant35A-SF32 (transgenic fly: heterozygous with pgant35A-3775 or pgant35A-HG8 phenotype, germ line clone: homozygous or with pgant35A-3775 allele, missense mutation: Arg to Trp, results in diminished activity)
Cloning: PGANT35A in pUAST plasmid for trachea-specific, Gal4-iduceable expression in transgenic flies under control of breathless promoter
Names used: PGANT; ppGalNAcT; ppGaNTase; UDP-GalNAc:polypeptide N-acetylgalactosaminyltransferase

Raman, J.; Fritz, T.A.; Gerken, T.A.; Jamison, O.; Live, D.; Liu, M.; Tabak, L.A. The catalytic and lectin domains of UDP-GalNAc:polypeptide alpha-N-acetylgalactosaminyltransferase function in concert to direct glycosylation site selection (2008), J. Biol. Chem., 283, 22942-22951.
Organisms: Homo sapiens
Protein: isoforms ppGalNAcT-2 (hT2) and ppGalNAcT-10 (hT10)
Natural substrates and products: UDP-N-acetyl-D-galactosamine + polypeptide -> UDP + N-acetyl-D-galactosaminyl-polypeptide (mucin-type O-linked glycosylation of serine or threonine residues)
Substrates and products: MUC5AC + UDP-GalNAc -> GalNAc-Thr9-MUC5AC + UDP (hT2CD, hT2: glycosylation site selection driven by and substrate binding through its catalytic domain, hT10: not catalysed by hT10 because hT10 does not recognize naked peptides; product: preferred site for glycosylation by hT2 and hT2CD compared to Thr-3, Thr-10 and Thr-13); MUC5AC glycopeptides + UDP-GalNAc -> GalNAc-MUC5AC + UDP (hT2: site preference of glycosylation depends on location of pre-existing GalNAc and is mediated by its lectin domain which directs glycosylation 10 residues N- or C-terminal to an extant GalNAc residue and aids site selection only when potential site is N-terminal to an extant GalNAc residue not C-terminal, Thr-9 is no preferred site of glycosylation, hT10: must recognize existing GalNAc residues via its catalytic domain which directs selection to the glycosylation site immediately N-terminal to the present GalNAc,); MUC5AC-13 + UDP-GalNAc -> GalNAc-Thr12-MUC5AC-13 + UDP (hT10, hT10CD, hT10CD-hT2LD); MUC5AC-13 + UDP-GalNAc -> GalNAc-Thr3-MUC5AC-13 + UDP (hT2: substrate binding through its catalytic domain, hT10: transfer of only single GalNAc residues; product: predominant product of hT2 and hT10); MUC5AC-13 + UDP-GalNAc -> GalNAc-Thr9-MUC5AC-13 + UDP (hT2, hT2CD: no initial burst phase during catalysis; product: not preferred by hT2, preferred by hT2CD); MUC5AC-3 + UDP-GalNAc -> GalNAc-Thr13-MUC5AC-3 + UDP (hT2: no initial burst phase during catalysis, substrate binding through its catalytic domain, hT10: transfer of only single GalNAc residues; product: hT2: preferred site for glycosylation, mediated by enhanced product release through lectin domain, hT10: predominant product); MUC5AC-3 + UDP-GalNAc -> GalNAc-Thr2-MUC5AC + UDP (hT10CD, hT10CD-hT2LD, hT10: catalysis faster than for MUCAC-9); MUC5AC-3 + UDP-GalNAc -> GalNAc-Thr9-MUC5AC-3 + UDP (hT2, hT2CD; product: not preferred by hT2, hT2CD: preferred site for glycosylation, lack of lectin domain in hT2CD results in rate-limiting product release); MUC5AC-3,13 + UDP-GalNAc -> GalNAc-Ser-5-MUC5AC-3,13 + UDP (hT2, not catalysed by hT2CD and hT2CD-hT10LD; product: preferred site by hT2); MUC5AC-3,13 + UDP-GalNAc -> GalNAc-Thr2,12-MUC5AC-3,13 + UDP (hT10, hT10CD, hT10CD-hT2LD); MUC5AC-9 + UDP-GalNAc -> GalNAc-Thr2-MUC5AC-9 + UDP (not catalysed by hT10CD and hT10CD-hT2LD, hT10: catalysis slower than for MUC5AC-3; product: preferred site of glycosylation by hT10)
KM: 0.018 mM for MUC5AC-13 (at site Thr-3, hT2); 0.018 mM for MUC5AC (at site Thr-9, hT2CD); 0.02 mM for MUC5AC (at site Thr-9, hT2); 0.033 mM for MUC5AC-3 (at site Thr-13, hT2); 0.036 mM for MUC5AC-3 (at site Thr-9, hT2CD); 0.05 mM for MUC5AC-3 (at site Thr-2, hT10CD); 0.096 mM for MUC5AC-3 (at site Thr-2, hT10); 0.107 mM for MUC5AC-3 (at site Thr-2, hT10CD-hT2LD); 0.17 mM for MUC5AC-13 (at site Thr-9, hT2CD); 0.44 mM for MUC5AC-3,13 (at sites Thr-2 and Thr12, hT10); 0.53 mM for MUC5AC-13 (at site Thr-12, hT10); 0.57 mM for MUC5AC-3,13 (at sites Thr-2 and Thr12, hT10CD-hT2LD); 0.64 mM for MUC5AC-13 (at site Thr-12, hT10CD-hT2LD); 0.77 mM for MUC5AC-13 (at site Thr-12, hT10CD); 1 mM for MUC5AC-3,13 (at sites Thr-2 and Thr12, hT10CD); 2.4 mM for MUC5AC-9 (at site Thr-2, hT10)
kcat: hT2 catalysed glycosylation of MUC5AC and MUC5AC-13 follows a biphasic time course: fast formation of enzyme-product (initial burst phase: 1 molecule product per molecule hT2 enzyme), slow and rate-limiting product release; hT2 catalysed glycosylation of MUC5AC-3 follows a linear time course: rate limiting catalysis or substrate binding; steady-state rates of hT2 catalysis are less than 1 reaction per second at room temperature; 0.04 s-1 for MUC5AC (at site Thr-9, hT2, at pre-steady state); 0.04 s-1 for MUC5AC-3 (at site Thr-9, hT2CD, at pre-steady state); 0.05 s-1 for MUC5AC (at site Thr-9, hT2CD); 0.052 s-1 for MUC5AC (at site Thr-9, hT2); 0.053 s-1 for MUC5AC (at site Thr-9, hT2CD, at pre-steady state); 0.058 s-1 for MUC5AC-3 (at site Thr-9, hT2CD); 0.067 s-1 for MUC5AC-13 (at site Thr-9, hT2CD); 0.075 s-1 for MUC5AC-13 (at site Thr-9, hT2CD, at pre-steady state); 0.103 s-1 for MUC5AC-13 (at site Thr-3, hT2); 0.108 s-1 for MUC5AC-13 (at site Thr-3, hT2, at pre-steady state); 0.123 s-1 for MUC5AC (at site Thr-9, hT2, single turnover event); 0.127 s-1 for MUC5AC-9 (at site Thr-2, hT10); 0.137 s-1 for MUC5AC-3 (at site Thr-9, hT2CD, single turnover event); 0.15 s-1 for MUC5AC-3 (at site Thr-2, hT10CD-hT2LD); 0.17 s-1 for MUC5AC-13 (at site Thr-3, hT2, single turnover event); 0.193 s-1 for MUC5AC (at site Thr-9, hT2CD, single turnover event); 0.218 s-1 for MUC5AC-3 (at site Thr-13, hT2); 0.22 s-1 for MUC5AC-3 (at site Thr-13, hT2, at pre-steady state); 0.24 s-1 for MUC5AC-3 (at site Thr-2, hT10CD); 0.29 s-1 for MUC5AC-13 (at site Thr-12, hT10CD-hT2LD); 0.31 s-1 for MUC5AC-13 (at site Thr-12, hT10CD); 0.33 s-1 for MUC5AC-3 (at site Thr-2, hT10); 0.4 s-1 for MUC5AC-13 (at site Thr-12, hT10); 0.52 s-1 for MUC5AC-3,13 (at site Thr-2 and Thr-12, hT10CD-hT2LD); 0.76 s-1 for MUC5AC-3,13 (at sites Thr-2 and Thr-12, hT10CD); 1.4 s-1 for MUC5AC-3,13 (at site Thr-2 and Thr-12, hT10)
Source tissue: HEK-293 cell (ppGalNAcT-10 amplified from isolated total RNA)
Variants: hT10 (GalNAc-T10, lacking transmembrane domain (AA1-70)); hT10CD (GalNAc-T10 catalytic domain, hT10 lacking lectin domain (AA446-603) and transmembrane domain (AA1-70), no altered preference in glycosylation site selection, loss of initial burst phase during glycosylation of MUC5AC-13 at Thr-9, gain of initial burst phase during glycosylation of MUC5AC-3 at Thr-9, GalNAc-transfer accompanied by high rate of UDP-GalNAc hydrolysis, lectin domain not required for catalysis, no glycosylation of MUC5AC-9); hT10CD-hT2LD (GalNAc-T10 catalytic domain-GalNAc-T2 lectin domain, hT10 lacking lectin domain (AA446-603) and transmembrane domain (AA1-70) fused to hT2 lectin domain, no glycosylation of MUC5AC-9); hT2 (GalNAc-T2, lacking transmembrane domain (AA1-74)); hT2CD (GalNAc-T2 catalytic domain, hT2 lacking lectin domain (AA441-571) and transmembrane domain (AA1-74), reduced affinity for substrate MUC5AC-13 but not for MUC5AC-3, shift of preferred MUC5AC-3 glycosylation site from Thr-9 to Thr-13); hT2CD-hT10LD (GalNAc-T2 catalytic domain-GalNAc-T10 lectin domain, hT2 lacking lectin domain (AA441-571) and transmembrane domain (AA1-74) fused to hT10 lectin domain, partially restored glycosylation to Thr-3 on MUC5AC-13 but not to Thr-13 on MUC5AC-3 or Ser-5 on MUC5AC-3,13)
Cloning: in pKN55-N6His-TEV for expression in Pichia pastoris strain SMD1168 and with TEV-cleavable hexa-His-tag
Names used: ppGalNAcT or hT; UDP-GalNAc:polypeptide alpha-N-acetylgalactosaminyltransferase

Milac, A.L.; Buchete, N.V.; Fritz, T.A.; Hummer, G.; Tabak, L.A. Substrate-induced conformational changes and dynamics of UDP-N-acetylgalactosamine:polypeptide N-acetylgalactosaminyltransferase-2 (2007), J. Mol. Biol., 373, 439-451.
Organisms: Homo sapiens
Protein: GALNT2 (Q10471) (ppGalNAcT-2)
Natural substrates and products: UDP-N-acetyl-D-galactosamine + polypeptide -> UDP + N-acetyl-D-galactosaminyl-polypeptide (mucin-type O-linked glycosylation of serine or threonine residues)
Substrates and products: UDP-GalNAc + EA2 -> GalNAc-EA2 + UDP (ternary complex of ppGalNAcT-2 in crystal structure PDB: 2FFU, UDP-GalNAc binding results in the closed confirmation of loop B which stabilises loop A by binding of loop A (N102) to loop B (R362), EA2 peptide binds in an extended confirmation; product: binary complex of UDP and ppGalNAcT-2 in crystal structure PDB: 2FFV)
Metals and ions: Mn2+ (hydrated by a single water molecule in the presence of UDP-GalNAc or UDP-GalNAc and peptide)
Crystal structure: binary complex of UDP and ppGalNAcT-2 in crystal structure PDB: 2FFV; dynamics of loop A dependent on presence of ligand and state of loop B; dynamics of loop B reduced upon UDP-GalNAc (donor) binding but not further reduced by subsequent peptide (acceptor) binding; flexibility of terminal residues of EA2 peptide in EA2-enzyme complex is reduced upon presence of a GalNAc moiety; in presence of UDP or UDP and peptide no water molecule-dependent, large conformational changes; low flexibility of EA2 peptide centre in EA2-enzyme complex; PDB: 2FFU incl. substrates versus PDB: 2FFU lacking substrates: flexibility of catalytic and lectin domain independent of each others presence or distance; PDB: 2FFV versus PDB: 2FFU: large conformational changes (13 to 24 Å) in catalytic domain upon peptide binding and processing, loop A (AA89-98), loop B (AA361-377); PDB: 2FFV versus PDB: 2FFU: small conformational changes (4 to 5 Å) of protein backbone upon peptide binding and processing, loop C (AA127-134), loop D (AA287-297), loop E (AA330-333); single-displacement transfer mechanism revealed by simulations on crystal structure PDB: 2FFU; water molecule-dependent rotation of W331 side chain (WGGEN motif within loop E) that triggers loop B opening in the absence of substrate UDP-GalNAc and facilitates donor access into the active site as well as product release
Names used: ppGalNAcT; UDP-GalNAc polypeptides:N-acetyl-alpha-galactosaminyltransferase; UDP-N-acetylgalactosamine:polypeptide N-acetyl-alpha-galactosaminyltransferase; UDP-N-acetylgalactosamine:polypeptide N-acetylgalactosaminyltransferase

Tenno, M.; Ohtsubo, K.; Hagen, F.K.; Ditto, D.; Zarbock, A.; Schaerli, P.; von Andrian, U.H.; Ley, K.; Le, D.; Tabak, L.A.; Marth, J.D. Initiation of protein O glycosylation by the polypeptide GalNAcT-1 in vascular biology and humoral immunity (2007), Mol. Cell. Biol., 27, 8783-8796.
Organisms: Mus musculus
Protein: isoform ppGalNAcT-1
Natural substrates and products: UDP-N-acetyl-D-galactosamine + polypeptide -> UDP + N-acetyl-D-galactosaminyl-polypeptide (mucin-type O-linked glycosylation of serine or threonine residues)
Substrates and products: UDP-GalNAc + EA2 -> GalNAc-EA2 + UDP; UDP-GalNAc + PRFODSSSKAPPPLPSPSRLPG -> GalNAc-PRFODSSSKAPPPLPSPSRLPG + UDP; UDP-GalNAc + selectin -> GalNAc-selectin + UDP (product: reduced expression of cell surface E- and P-selectins (fourfold and fivefold) and L-selectins on immune cells of ppGalNAcT-1 deficient mice)
Source tissue: brain (redundancy of enzyme activity); germinal center (ppGalNacT-1 activity is essential for O-glycosylation in germinal center (GC) B cells within the white pulp of the spleen and lymph nodes upon immunization, increased apoptosis of IgG bearing GC B cells and reduced IgG abundance in the absence of ppGalNAcT-1); kidney (cloned from mouse kidney total RNA); leukocyte (ppGalNAcT-1 mediated O-glycosylation contributes to innate immune inflammatory response among activated endothelial cells by expression of cell surface selectin ligands on neutrophils); lymph node (mostly inguinal lymph nodes, not Peyerยs patch tissue, ppGalNAcT-1 activity regulates L-selectin ligand level in high endothelial venules that is responsible for lymph node cellularity and B- and T-cell homing)
Variants: delta/delta (mice homozygous for ppGalNAcT-1delta allele); ppGalNAcT-1delta (allele in transgenic mice that lacks exon 3 and enzymatic activity, crossed into C57BL/6NHsd background); wt/delta (mice heterozygous for ppGalNAcT-1delta allele)
Cloning: pIMKF3 for expression in COS7 cells
Names used: polypeptide GalNAc transferase; polypeptide GalNAcT; polypeptide N-acetylgalactosaminyltransferase; ppGalNAcT

Wu, C.; Wang, Y.; Zou, M.; Shan, Y.; Yao, G.; Wei, P.; Chen, G.; Wang, J.; Xu, D. Prokaryotic expression, purification, and production of polyclonal antibody against human polypeptide N-acetylgalactosaminyltransferase 14 (2007), Protein Expr. Purif., 56, 1-7.
Organisms: Homo sapiens
Protein: GALNT14 (Q96FL9) (GALNT14 (Q96FL9): GalNAc-T14)
Natural substrates and products: UDP-N-acetyl-D-galactosamine + polypeptide -> UDP + N-acetyl-D-galactosaminyl-polypeptide (mucin-type O-linked glycosylation of serine or threonine residues)
Substrates and products: UDP-N-acetyl-D-galactosamine + polypeptide -> UDP + N-acetyl-D-galactosaminyl-polypeptide
Localisation: Golgi apparatus
Source tissue: brain; brain (cDNA library used for cloning); HEK-293T cell (expression detected by Western blot); MCF-7 cell (no expression detected by Western blot); renal cell carcinoma cell (RCC 7860, expression detected by Western blot)
Molecular weight: 61000 Da (endogenous GalNAc-T14 in HEK293T cells detected by anti-GalNAc-T14 antibody); 61000 Da (Flag-tag fusion protein expressed in HEK293T cells detected by anti-Flag and anti-GalNAc-T14 antibody); 87000 Da (SDS-PAGE); 87000 Da (bacterially expressed GST-fusion protein (GST: 26 kDa) detected by anti-GST and anti-GalNAc-T14 antibody)
Cloning: expressed in Escherichia coli BL21(DE3) cells and HEK-293T cells; full-length GalNAc-T14 in pFlag-CMV2, expression in HEK293T cells; full-length GalNAc-T14 in pGEX-4T-1, expression in Escherichia coli BL21(DE3)
Purification: GST fusion protein purified by affinity chromatography, elution with 10 mM glutathione, pH8; GSTrap FF chromatography
Application: molecular biology (polyclonal rabbit anti-GalNAc-T14 IgG (1: 1000 in Western blot, titer: appr. 1: 16000) for study of expression and distribution of human GalNAc-T14)
Names used: GalNAc-T; GalNAc-T14; polypeptide N-acetylgalactosaminyltransferase; polypeptide N-acetylgalactosaminyltransferase 14

Brockhausen, I.; Dowler, T.; Paulsen, H. Site directed processing: role of amino acid sequences and glycosylation of acceptor glycopeptides in the assembly of extended mucin type O-glycan core 2 (2009), Biochim. Biophys. Acta, 1790, 1244-1257.
Organisms: Bos taurus, Homo sapiens
Protein: GALNT1 (Q10472) [Homo sapiens]
Substrates and products: UDP-GalNAc + Ac-TPPA -> UDP + Ac-(GalNAcalpha1-)TPPA (pH 7.5, 37°C) [Bos taurus]; UDP-GalNAc + AQPTPPP -> UDP + AQP-(GalNAcalpha1-)TPPP (pH 7.5, 37°C, 0.2 mM, 100% activity) [Bos taurus]; UDP-GalNAc + N-acetyl-4-benzoyl-L-Phe-L-Pro-L-Tyr-L-Pro-L-Pro-L-Pro-NH2 -> UDP + N-acetyl-4-benzoyl-L-Phe-L-Pro-L-(GalNAcalpha1-)Tyr-L-Pro-L-Pro-L-Pro-NH2 (pH 7.5, 37°C) [Bos taurus]; UDP-GalNAc + PTTTPITTTG -> UDP + P-(GalNAcalpha1-)TTTPITTTG + P-(GalNAcalpha1-)TTTPI-(GalNAcalpha1-)TTTG (pH 7.5, 37°C, 0.2 mM, 26% activity relative to AQPTPPP) [Bos taurus]; UDP-GalNAc + TPTGTQTPTG -> UDP + TPTG-(GalNAcalpha1-)TQTPTG (pH 7.5, 37°C, 0.2 mM, 8% activity relative to AQPTPPP) [Bos taurus]; UDP-GalNAc + TTTVTPTPTG -> UDP + TTTV-(GalNAcalpha1-)TPTPTG + T-(GalNAcalpha1-)TTV-(GalNAcalpha1-)TPTPTG + T-(GalNAcalpha1-)T-(GalNAcalpha1-)TV-(GalNAcalpha1-)TP-(GalNAcalpha1-)TPTG + T-(GalNAcalpha1-)TTV-(GalNAcalpha1-)TP-(GalNAcalpha1-)TP-(GalNAcalpha1-)TG + TT-(GalNAcalpha1-)TV-(GalNAcalpha1-)TPTPTG + ? (pH 7.5, 37°C, 0.2 mM, 109% activity relative to AQPTPPP; product: monoglycosylated product appears after 30 min, higher glycosylated products appear with increasing time of incubation) [Bos taurus]; UDP-GalNAc + TVTPTPTPTG -> UDP + TVTP-(GalNAcalpha1-)TPTPTG (pH 7.5, 37°C, 0.2 mM, 145% activity relative to AQPTPPP) [Bos taurus]
KM: 0.24 mM for AQPTPPP [Bos taurus]; 0.25 mM for N-acetyl-4-benzoyl-L-Phe-L-Pro-L-Tyr-L-Pro-L-Pro-L-Pro-NH2 [Bos taurus]; 0.3 mM for N-acetyl-4-benzoyl-L-Phe-L-Pro-L-Tyr-L-Pro-L-Pro-L-Pro-NH2 [Bos taurus]; 3.7 mM for Ac-TPPA [Bos taurus]
Source tissue: A-549 cell [Homo sapiens]; lung epithelial cell [Bos taurus, Homo sapiens]; NCI-H292 cell [Homo sapiens]
pH optimum: 7.5 (assay at) [Bos taurus, Homo sapiens]
Temperature optimum: 37 °C (assay at) [Bos taurus, Homo sapiens]
Names used: GalNAc-transferase [Bos taurus, Homo sapiens]; GalNAc-transferase T1 [Bos taurus, Homo sapiens]; ppGalNAc-T [Bos taurus, Homo sapiens]

Perrine, C.L.; Ganguli, A.; Wu, P.; Bertozzi, C.R.; Fritz, T.A.; Raman, J.; Tabak, L.A.; Gerken, T.A. Glycopeptide-preferring polypeptide GalNAc transferase 10 (ppGalNAc T10), involved in mucin-type O-glycosylation, has a unique GalNAc-O-Ser/Thr-binding site in its catalytic domain not found in ppGalNAc T1 or T2 (2009), J. Biol. Chem., 284, 20387-20397.
Organisms: Bos taurus, Homo sapiens
Protein: isozyme ppGalNAc T1 [Bos taurus]; isozymes ppGalNAc T2 and ppGalNAc T10 [Homo sapiens]
Natural substrates and products: UDP-GalNAc:polypeptide alpha-N-acetylgalactosaminyltransferases transfer GalNAc from UDP-GalNAc to the Ser and Thr residues of polypeptide acceptors, and initiate and regulate mucin-type O-glycosylation [Homo sapiens, Bos taurus]
Substrates and products: UDP-N-acetyl-D-galactosamine + GAGAPGPTPGPAGAGK -> UDP + GAGAPGP-(N-acetyl-D-galactosaminylT)-PGPAGAGK (optimal isozyme ppGalNAc T2 peptide substrate) [Homo sapiens]; UDP-N-acetyl-D-galactosamine + osteopontin -> UDP + N-acetyl-D-galactosaminyl-osteopontin (isozyme ppGalNAc T10 prefers previously glycosylated peptides as substrates, ppGalNAc T10 exhibits a single large preference for Ser/Thr-O-GalNAc at the +1, C-terminal, position relative to the Ser or Thr acceptor site) [Homo sapiens]; UDP-N-acetyl-D-galactosamine + polypeptide -> UDP + N-acetyl-D-galactosaminyl-polypeptide (usage of random peptide substrates, overview. Isozyme substrate specificities, amino acid residue enhancement factors for ppGalNAc T isozymes are obtained from random peptide substrates, detailed overview; product: product analysis by NMR and mass spectrometry) [Homo sapiens]; UDP-N-acetyl-D-galactosamine + polypeptide -> UDP + N-acetyl-D-galactosaminyl-polypeptide (usage of random peptide substrates, overview. Isozyme substrate specificity, amino acid residue enhancement factors for the ppGalNAc T isozyme are obtained from random peptide substrates, detailed overview; product: product analysis by NMR and mass spectrometry) [Bos taurus]
Localisation: soluble (isozyme ppGalNAc T1) [Bos taurus]
pH optimum: 7.8 (assay at) [Homo sapiens, Bos taurus]
Temperature optimum: 37 °C (assay at) [Homo sapiens, Bos taurus]
Names used: glycopeptide-preferring polypeptide GalNAc transferase 10 [Homo sapiens, Bos taurus]; the enzyme belongs to the large family of UDP-GalNAc:polypeptide alpha-N-acetylgalactosaminyltransferases, ppGalNAc Ts [Homo sapiens, Bos taurus]; ppGalNAc T1 [Bos taurus]; ppGalNAc T10 [Homo sapiens]; ppGalNAc T2 [Homo sapiens]